Automatic matches of the figure's words to Mus musculus gene names (unchecked): Tshr, gri, Grk2, Grk5, Grk3, Grk6, gs, Gs

Caption: TSH receptor (TSHR) signaling. Schematic representation of major signaling pathways downstream TSHR. When not stimulated by activated receptor, Gα (α) is bound to guanosine diphosphate (GDP) and Gβγ (βγ), forming inactive Gs or Gq containing trimer, αβγ. Ligand-activated receptor leads to GDP/GTP exchange on the α subunit, resulting in dissociation into α and βγ subunits. α and βγ protein subunits subsequently interact with second effector proteins, promoting multiple downstream pathway activation; TSHR/Gs activates adenylyl cyclase (AC), resulting in increased cAMP, which in turn regulates multiple signaling pathways, including ion channels, protein kinase A and EPAC. TSHR/Gq initiates phospholipase C (PLC)/phosphoinositide 3-kinase (PI3K) cascade activation, promoting cell proliferation and survival. Likewise, TSHR/Gq enhances diacyl glycerol (DAG) generation and protein kinase C (PKC) activation. Both Gs and Gq, eventually activate Raf/MEK/ERK, also known as mitogen-activated protein kinase pathways. βγ subunits initiate receptor-distinct signaling processes including G protein-coupled receptor kinase (GRK) recruitment. GRKs phosphorylate serine/threonine residues within the TSHR C-terminus, creating binding sites for β-arrestins (βarr). βarr recruitment prevents further G protein activation (desensitization). All signaling pathways downstream from TSHR culminate in biological effects mediated through transcription factors such as ERK and cAMP response element binding protein.
Paper: It Takes Two to Tango: IGF-I and TSH Receptors in Thyroid Eye Disease. Leonard Girnita, et al. J Clin Endocrinol Metab. 2022 Sep;107(Suppl 1):S1-S12. PMC9359450, F1
Pathway figure: It Takes Two to Tango: IGF-I and TSH Receptors in Thyroid Eye Disease
